Curated chemical-gene interactions, Comparative Toxicogenomics Database
Organism: Rattus norvegicus

The compound results in increased expression of mRNA:
- Actg2, Adh7, Ak5, Grm8, Lmod1, Myh11, Myh3, Olr59, Rgs4, Stmn2 (PMID 24303162)

The compound results in decreased expression of mRNA:
- Ceacam1, Cyss, Fgf8, Hpd, Kcnk1, Mybpc1, Otog, Pon1, Spock2 (PMID 24303162)

Interactions in context:
- the compound inhibits the reaction [Cadmium Chloride results in decreased expression of CDH2 protein] (PMID 36928142)
- the compound inhibits the reaction [Cadmium Chloride results in decreased expression of CTNNB1 protein] (PMID 36928142)
- the compound inhibits the reaction [Cadmium Chloride results in decreased expression of F11R protein] (PMID 36928142)
- the compound inhibits the reaction [Cadmium Chloride results in increased phosphorylation of MAPK14 protein] (PMID 36928142)
- the compound inhibits the reaction [Cadmium Chloride results in decreased expression of OCLN protein] (PMID 36928142)
- the compound inhibits the reaction [Cadmium Chloride results in decreased expression of TJP1 protein] (PMID 36928142)

Effects on cell and tissue processes:
- the compound inhibits the reaction [Cadmium Chloride results in increased positive regulation of tight junction disassembly], in Testis, Sertoli Cells (PMID 36928142)
- the compound inhibits the reaction [Cadmium Chloride results in decreased regulation of actin cytoskeleton organization], in Testis, Sertoli Cells (PMID 36928142)
- the compound inhibits the reaction [Cadmium Chloride results in decreased regulation of microtubule cytoskeleton organization], in Testis, Sertoli Cells (PMID 36928142)

Compound: doramapimod (MeSH C452139)
